L-histidine Degradation (MetaCyc pathway class)

ModelSEED biochemistry holds 25 reactions in this class.

Broader classes: Proteinogenic Amino Acid Degradation; Amino Acid Degradation; Degradation/Utilization/Assimilation

Pathways whose reactions all fall in this class (7):
- imidazole-lactate degradation (4 reactions)
- L-histidine degradation I (4 reactions)
- L-histidine degradation II (5 reactions)
- L-histidine degradation III (9 reactions)
- L-histidine degradation IV (4 reactions)
- L-histidine degradation V (3 reactions)
- L-histidine degradation VI (10 reactions)